Reaction: 2 iron(2+) (CHEBI:29033) + 3 hydron (CHEBI:15378) + trimethylamine N-oxide (CHEBI:15724) => 2 iron(3+) (CHEBI:29034) + water (CHEBI:15377) + trimethylammonium (CHEBI:58389)

Mechanism proposal 1 (rating 1 of 3): Mo(IV) is oxidised to Mo(VI) by two successive single electron transfers to the trimethylamine molecule. This transfer is stabilised by Ser149 and Trp118 that coordinate the molybdenum and the oxygen molecule which is transferred to the trimethylamine, respectively.
Step 1. The Ser149 stabilises the moco molybdenum by forming a coordination sphere and allowing the oxygen to donate electrons to the trimethylamine molecule. Trp118 also stabilises the transitional structure of the oxygen.
Step 2. The transition state collapses by reducing the Mo5+ into a Mo4+ and releasing the oxygen atom to the trimethylamine turning it into trimethylamine N-oxide.
Chemical components: overall product formed, bimolecular electrophilic addition, electron transfer, intermediate collapse, redox reaction, intermediate formation
References: (PMID:11278798); (PMID:16221580); (PMID:9813128); (PMID:3904597); (PMID:25698503); (PMID:26932500); doi:https://doi.org/10.1016/j.bbabio.2012.11.007; doi:https://doi.org/10.1016/j.ccr.2010.12.031

Catalytic residues:
- Ser180 (Ser149 in PDB 1tmo chain A, CATH 3.40.228.10): electrostatic stabiliser
- Trp149 (Trp118 in PDB 1tmo chain A, CATH 3.40.50.740): electrostatic stabiliser, hydrogen bond donor

The enzyme is trimethylamine-N-oxide reductase (cytochrome c) (EC 1.7.2.3), M-CSA entry 894. Reference protein: torA (O87948) of Shewanella massilia.
Trimethylamine N-oxide (TMAO) has been found in a variety of marine organisms including fish, molluscs, crustaceans and seaweed [PMID:16221580]. TMAO is found in marine organisms as an osmolyte in combination with urea. In sharks, who lack a swim bladder, TMAO and urea contribute to buoyancy. A number of marine-fish spoilage organisms use TMAO as an electron acceptor in anaerobic respiration [PMID:3904597]. Trimethylamine (TMA), the volatile product of this reaction, has the specific odour of rotting fish. In Escherichia coli, the TMAO respiratory chain consists of a quinol electron donor, a membrane-bound multiheme c-type cytochrome TorC, and a periplasmic terminal reductase TorA that contains bis(molybdopterin guanine dinucleotide)molybdenum cofactor (this entry). This molybdoenzyme belongs to the dimethyl sulfoxide (DMSO) reductase family.
